Pathway: 1,6-anhydro-N-acetylmuramate degradation
Organism: Brucella melitensis biotype 1 (strain ATCC 23456 / CCUG 17765 / NCTC 10094 / 16M)

Class: Amino-sugar metabolism

Member: Anhydro-N-acetylmuramic acid kinase, gene anmK (BMEI1046), UniProt Q8YGV9, EC 2.7.1.170
  1,6-anhydro-N-acetyl-beta-muramate + ATP + H2O = N-acetyl-D-muramate 6-phosphate + ADP + H(+) [RHEA:24952]
  Function: Catalyzes the specific phosphorylation of 1,6-anhydro-N-acetylmuramic acid (anhMurNAc) with the simultaneous cleavage of the 1,6-anhydro ring, generating MurNAc-6-P. Is required for the utilization of anhMurNAc either imported from the medium or derived from its own cell wall murein, and thus plays a role in cell wall recycling.
  Evidence for the pathway: by sequence model
